Subunit: MAPT
Organism: Homo sapiens

Complexes listed under this subunit:
1. MAPT x2 [PDB; PDB:7qkh, PDB:8bgv, PDB:8q9d, PDB:8qcp, PDB:9gg6, PDB:8q8d, PDB:8q9o, PDB:9r2f]